Thermodynamics of the reactions of phosphoenolpyruvate carboxykinase (diphosphate) (EC 4.1.1.38), NIST TECRDB

diphosphate(aq) + oxaloacetate(aq) + H2O(l) = phosphate(aq) + phosphoenolpyruvate(aq) + carbon dioxide(aq)
  Wood H.G.; Davis J.J.; Lochm|ller H.; J. Biol. Chem.; 241 5692 (1966). Method: spectrophotometry and enzymatic assay. Buffer: carbonate + bicarbonate.
  - K' 0.013, T 298.15 K, pH 6.5, I 0.1 M, rating A